hsa-miR-4645-3p
Homo sapiens, miRTarBase

Content: experimentally tested microRNA to target interactions; genes are those of the organism named

Weak evidence from HITS-CLIP, PMID 19536157 (2):
SERINC3, TMEM151B

Weak evidence from HITS-CLIP, PMID 23313552 (2):
- HIPK3 (homeodomain interacting protein kinase 3)
- SPTBN2 (spectrin beta, non-erythrocytic 2)

Weak evidence from HITS-CLIP, PMID 23706177 (1):
A1BG

Weak evidence from HITS-CLIP, PMID 23824327 (4):
NOM1, NR2F2, RYBP, SRCAP

Weak evidence from HITS-CLIP, PMID 27418678 (1):
TMEM151A

Weak evidence from PAR-CLIP, HITS-CLIP, PMID 21572407 (1):
KLHL21

Weak evidence from PAR-CLIP, PMID 20371350 (3):
- ERCC8 (ERCC excision repair 8, CSA ubiquitin ligase complex subunit)
- EXOSC2 (exosome component 2)
- ZNF749 (zinc finger protein 749)

Weak evidence from PAR-CLIP, PMID 21572407 (6):
- SRP9 (signal recognition particle 9)
- PPP1R12A (protein phosphatase 1 regulatory subunit 12A)
- CEP55 (centrosomal protein 55)
- CDK17 (cyclin dependent kinase 17)
- E2F3 (E2F transcription factor 3)
- SAMD12 (sterile alpha motif domain containing 12)

Weak evidence from PAR-CLIP, PMID 22012620 (6):
PARM1, N4BP1, DSTYK, UGT2A2, GPR135, UGT2A1

Weak evidence from PAR-CLIP, PMID 22100165 (6):
- ATIC (5-aminoimidazole-4-carboxamide ribonucleotide formyltransferase/IMP cyclohydrolase)
- MARCHF4 (membrane associated ring-CH-type finger 4)
- MLANA (melan-A)
- SEMA5A (semaphorin 5A)
- WNK3 (WNK lysine deficient protein kinase 3)
- ZNF354C (zinc finger protein 354C)

Weak evidence from PAR-CLIP, PMID 22291592 (1):
POLM

Weak evidence from PAR-CLIP, PMID 23446348 (7):
- SERBP1 (SERPINE1 mRNA binding protein 1)
- DDIT3 (DNA damage inducible transcript 3)
- ZNF417 (zinc finger protein 417)
- MYO5A (myosin VA)
- MNX1 (motor neuron and pancreas homeobox 1)
- HAUS3 (HAUS augmin like complex subunit 3)
- ZSWIM6 (zinc finger SWIM-type containing 6)

Weak evidence from PAR-CLIP, PMID 23592263 (16):
AHR, CD55, KIF2C, MKNK2, MYLIP, PPP1R15B, PTP4A1, RBM8A, RMI1, TADA2B, TEX9, TLR5, TMBIM6, TRIR, YARS1, ZFP91

Weak evidence from PAR-CLIP, PMID 24398324 (4):
- BTG2 (BTG anti-proliferation factor 2)
- G3BP2 (G3BP stress granule assembly factor 2)
- SPATA2 (spermatogenesis associated 2)
- ZBTB22 (zinc finger and BTB domain containing 22)

Weak evidence from PAR-CLIP, PMID 26701625 (7):
ARRB2, PLEKHM1, B4GALNT1, AMOTL2, SZRD1, PGAM1, BLTP2

Weak evidence from PAR-CLIP, PMID 27292025 (4):
- RPS6KL1 (ribosomal protein S6 kinase like 1)
- SLC30A4 (solute carrier family 30 member 4)
- RASGRP1 (RAS guanyl releasing protein 1)
- RPL41 (ribosomal protein L41)
